Reaction catalysed:
- L-arginine + 2 H2O + 2 H(+) = L-ornithine + 2 NH4(+) + CO2
Rhea reactions: L-arginine + 2 H2O + 2 H(+) = L-ornithine + 2 NH4(+) + CO2 (RHEA:78779)
Cofactors recorded on its proteins: NAD(+) (2)

Swiss-Prot proteins (2 in 2 organisms):
- Nostoc sp. (strain PCC 7120 / SAG 25.82 / UTEX 2576): agrE (Q8YMD9)
- Synechocystis sp. (strain ATCC 27184 / PCC 6803 / Kazusa): argZ (P74535)

This is EC 3.5.3.27, arginine dihydrolase.
Class: Hydrolases (EC 3.-.-.-) > Acting on carbon-nitrogen bonds, other than peptide bonds (EC 3.5.-.-) > In linear amidines (EC 3.5.3.-)
Comments:
- The enzyme, characterized from different cyanobacterial species, is highly specific to arginine and does not require a metal cofactor.
- The enzyme from Nostoc is bifunctional, and also catalyzes the activity of EC 4.3.1.12.
